# N-Acetylleucyl-leucyl-methioninal
KEGG compound C11292

Properties
  Formula: C19H35N3O4S
  Exact mass: 401.2348
  Mol weight: 401.5639

Cross-references
  CAS: 110115-07-6
  PubChem: 13467
  ChEBI: 7209
  NIKKAJI: J668.903E
